One subsystem of iML1515, a genome-scale metabolic model of Escherichia coli str. K-12 substr. MG1655: 366 reactions and 299 genes (part 1 of 3).

1. Sucrose transport via PEP:Pyr  (periplasm)
   Phosphoenolpyruvate [cytosol] + Sucrose [periplasm] => Pyruvate [cytosol] + Sucrose 6-phosphate [cytosol]
   Genes: crr [b2417] and ptsH [b2415] and ptsI [b2416] and murP [b2429]
   MetaNetX MNXR104643

2. Pyruvate reversible transport via proton symport (periplasm)
   H+ [periplasm] + Pyruvate [periplasm] <=> H+ [cytosol] + Pyruvate [cytosol]
   MetaNetX MNXR103385

3. Taurine transport via ABC system (periplasm), EC 3.6.3.36
   ATP [cytosol] + H2O [cytosol] + Taurine [periplasm] => ADP [cytosol] + H+ [cytosol] + Phosphate [cytosol] + Taurine [cytosol]
   Genes: tauA [b0365] and tauC [b0367] and tauB [b0366]
   Rhea 14614, 14615; MetaNetX MNXR104732

4. Thymidine transport in via proton symport (periplasm)
   H+ [periplasm] + Thymidine [periplasm] => H+ [cytosol] + Thymidine [cytosol]
   Genes: nupG [b2964] or nupC [b2393]
   Rhea 29957, 29958; MetaNetX MNXR104818

5. Thymidine transport in via proton symport (periplasm)
   H+ [periplasm] + Thymidine [periplasm] <=> H+ [cytosol] + Thymidine [cytosol]
   Genes: xapB [b2406]
   Rhea 29957, 29958; MetaNetX MNXR104818

6. NMN transport via NMN glycohydrolase (periplasm), EC 3.2.2.14
   H2O [cytosol] + NMN [periplasm] => H+ [cytosol] + Nicotinamide [cytosol] + Alpha-D-Ribose 5-phosphate [cytosol]
   MetaNetX MNXR101974

7. 2-oxoglutarate reversible transport via symport (periplasm)
   2-Oxoglutarate [periplasm] + H+ [periplasm] <=> 2-Oxoglutarate [cytosol] + H+ [cytosol]
   Genes: kgtP [b2587]
   Rhea 29011, 29013; MetaNetX MNXR95661

8. D-xylose transport in via proton symport (periplasm)
   H+ [periplasm] + D-Xylose [periplasm] => H+ [cytosol] + D-Xylose [cytosol]
   Genes: xylE [b4031]
   Rhea 28959, 28960; MetaNetX MNXR105271

9. Thiamine transport via ABC system (periplasm)
   ATP [cytosol] + H2O [cytosol] + Thiamin [periplasm] => ADP [cytosol] + H+ [cytosol] + Phosphate [cytosol] + Thiamin [cytosol]
   Genes: thiQ [b0066] and thiB [b0068] and thiP [b0067]
   MetaNetX MNXR138862

10. Trehalose transport via PEP:Pyr PTS (periplasm), EC 2.7.1.69
   Phosphoenolpyruvate [cytosol] + Trehalose [periplasm] => Pyruvate [cytosol] + Alpha,alpha'-Trehalose 6-phosphate [cytosol]
   Genes: crr [b2417] and treB [b4240] and ptsI [b2416] and ptsH [b2415]
   MetaNetX MNXR104931

11. Xanthine reversible transport (periplasm)
   Xanthine [periplasm] <=> Xanthine [cytosol]
   MetaNetX MNXR105226

12. Uridine transport in via proton symport (periplasm)
   H+ [periplasm] + Uridine [periplasm] => H+ [cytosol] + Uridine [cytosol]
   Genes: nupG [b2964] or nupC [b2393]
   Rhea 29953, 29954; MetaNetX MNXR105166

13. Uridine transport in via proton symport (periplasm)
   H+ [periplasm] + Uridine [periplasm] <=> H+ [cytosol] + Uridine [cytosol]
   Genes: xapB [b2406]
   Rhea 29953, 29954; MetaNetX MNXR105166

14. Xanthosine transport via proton symport (periplasm)
   H+ [periplasm] + Xanthosine [periplasm] <=> H+ [cytosol] + Xanthosine [cytosol]
   Genes: xapB [b2406]
   Rhea 28940, 28942; MetaNetX MNXR105246

15. D-xylose transport via ABC system (periplasm)
   ATP [cytosol] + H2O [cytosol] + D-Xylose [periplasm] => ADP [cytosol] + H+ [cytosol] + Phosphate [cytosol] + D-Xylose [cytosol]
   Genes: xylH [b3568] and xylF [b3566] and xylG [b3567]
   Rhea 29902, 29900; MetaNetX MNXR105268

16. L-xylulose transport in via proton symport (periplasm)
   H+ [periplasm] + L-Xylulose [periplasm] => H+ [cytosol] + L-Xylulose [cytosol]
   Genes: yiaM [b3577] and yiaN [b3578] and yiaO [b3579]
   MetaNetX MNXR138930

17. Cob(1)alamin transport via ABC system (periplasm), EC 3.6.3.33
   ATP [cytosol] + Cob(I)alamin [periplasm] + H2O [cytosol] => ADP [cytosol] + Cob(I)alamin [cytosol] + H+ [cytosol] + Phosphate [cytosol]
   Genes: btuD [b1709] and btuF [b0158] and btuC [b1711]
   MetaNetX MNXR96471

18. Acetoacetate transport via proton symport  (periplasm)
   Acetoacetate [periplasm] + H+ [periplasm] <=> Acetoacetate [cytosol] + H+ [cytosol]
   Genes: atoE [b2223]
   MetaNetX MNXR95207

19. N-Acetyl-D-glucosamine transport via PEP:Pyr PTS  (periplasm)
   N-Acetyl-D-glucosamine [periplasm] + Phosphoenolpyruvate [cytosol] => N-Acetyl-D-glucosamine 6-phosphate [cytosol] + Pyruvate [cytosol]
   Genes: (ptsI [b2416] and crr [b2417] and ptsH [b2415] and ptsG [b1101]) or (ptsH [b2415] and ptsI [b2416] and nagE [b0679])
   MetaNetX MNXR95253

20. N-acetyl-D-mannosamine transport via PTS  (periplasm)
   N-Acetyl-D-mannosamine [periplasm] + Phosphoenolpyruvate [cytosol] => N-Acetyl-D-mannosamine 6-phosphate [cytosol] + Pyruvate [cytosol]
   Genes: ptsH [b2415] and manY [b1818] and ptsI [b2416] and manX [b1817] and manZ [b1819]
   MetaNetX MNXR95275

21. N-acetylneuraminate proton symport (periplasm)
   N-Acetylneuraminate [periplasm] + H+ [periplasm] => N-Acetylneuraminate [cytosol] + H+ [cytosol]
   Genes: nanT [b3224]
   Rhea 28990, 28989; MetaNetX MNXR95291

22. M-diaminopimelic acid ABC transport (periplasm)
   Meso-2,6-Diaminoheptanedioate [periplasm] + ATP [cytosol] + H2O [cytosol] => Meso-2,6-Diaminoheptanedioate [cytosol] + ADP [cytosol] + H+ [cytosol] + Phosphate [cytosol]
   MetaNetX MNXR97146

23. Na+/Acetate symport (periplasm)
   Acetate [periplasm] + Sodium [periplasm] => Acetate [cytosol] + Sodium [cytosol]
   Genes: actP [b4067]
   MetaNetX MNXR95430

24. Acetate reversible transport via proton symport (periplasm)
   Acetate [periplasm] + H+ [periplasm] <=> Acetate [cytosol] + H+ [cytosol]
   Genes: satP [b0010]
   MetaNetX MNXR95429

25. Adenine transport via proton symport (reversible) (periplasm)
   Adenine [periplasm] + H+ [periplasm] <=> Adenine [cytosol] + H+ [cytosol]
   Genes: xanP [b3654] or adeP [b3714] or adeQ [b3664]
   Rhea 28722, 28720; MetaNetX MNXR95446

26. CO2 transporter via diffusion (periplasm)
   CO2 [periplasm] <=> CO2 [cytosol]
   Genes: none (spontaneous)
   MetaNetX MNXR96810

27. Dihydroxyacetone transport via facilitated diffusion (periplasm)
   Dihydroxyacetone [periplasm] <=> Dihydroxyacetone [cytosol]
   MetaNetX MNXR97367

28. Adenosine transport in via proton symport (periplasm)
   Adenosine [periplasm] + H+ [periplasm] => Adenosine [cytosol] + H+ [cytosol]
   Genes: nupG [b2964] or nupC [b2393]
   Rhea 29988, 29990; MetaNetX MNXR95461

29. Adenosine transport in via proton symport (periplasm)
   Adenosine [periplasm] + H+ [periplasm] <=> Adenosine [cytosol] + H+ [cytosol]
   Genes: xapB [b2406]
   Rhea 29988, 29990; MetaNetX MNXR95461

30. D-allose transport via ABC system (periplasm)
   D-Allose [periplasm] + ATP [cytosol] + H2O [cytosol] => ADP [cytosol] + D-Allose [cytosol] + H+ [cytosol] + Phosphate [cytosol]
   Genes: alsA [b4087] and alsB [b4088] and alsC [b4086]
   MetaNetX MNXR95775

31. Allantoin transport in via proton symport (periplasm)
   Allantoin [periplasm] + H+ [periplasm] <=> Allantoin [cytosol] + H+ [cytosol]
   Genes: allW [b0511]
   MetaNetX MNXR95770

32. L-ascorbate transport via PEP:Pyr PTS (periplasm)
   L-Ascorbate [periplasm] + Phosphoenolpyruvate [cytosol] => L-ascorbate-6-phosphate [cytosol] + Pyruvate [cytosol]
   Genes: ulaC [b4195] and ulaA [b4193] and ptsH [b2415] and ptsI [b2416] and ulaB [b4194]
   MetaNetX MNXR138069

33. L-asparagine reversible transport via proton symport (periplasm)
   L-Asparagine [periplasm] + H+ [periplasm] <=> L-Asparagine [cytosol] + H+ [cytosol]
   Genes: ansP [b1453]
   MetaNetX MNXR96066

34. L-aspartate transport via ABC system (periplasm), EC 3.6.3.21
   L-Aspartate [periplasm] + ATP [cytosol] + H2O [cytosol] => ADP [cytosol] + L-Aspartate [cytosol] + H+ [cytosol] + Phosphate [cytosol]
   Genes: gltJ [b0654] and gltL [b0652] and gltI [b0655] and gltK [b0653]
   Rhea 29039, 29040; MetaNetX MNXR96103

35. Succinate:aspartate antiporter (periplasm)
   L-Aspartate [periplasm] + Succinate [cytosol] <=> L-Aspartate [cytosol] + Succinate [periplasm]
   Genes: dcuA [b4138] or dcuB [b4123] or dcuC [b0621]
   Rhea 29343, 29345; MetaNetX MNXR104611

36. L-aspartate uptake via facillitated diffusion
   L-Aspartate [periplasm] <=> L-Aspartate [cytosol]
   Genes: dauA [b1206]

37. Succinate transport via proton symport (2 H) (periplasm)
   2 H+ [periplasm] + Succinate [periplasm] => 2 H+ [cytosol] + Succinate [cytosol]
   Genes: dctA [b3528] or satP [b0010]
   Rhea 29305, 29306; MetaNetX MNXR104620

38. Succinate:fumarate antiporter (periplasm)
   Fumarate [periplasm] + Succinate [cytosol] <=> Fumarate [cytosol] + Succinate [periplasm]
   Genes: dcuB [b4123] or dcuC [b0621] or dcuA [b4138]
   Rhea 29326, 29324; MetaNetX MNXR104633

39. Fumarate transport via diffusion in (periplasm)
   Fumarate [periplasm] <=> Fumarate [cytosol]
   Genes: dauA [b1206]

40. Tartrate/succinate antiporter (periplasm)
   Succinate [cytosol] + L-tartrate [periplasm] <=> Succinate [periplasm] + L-tartrate [cytosol]
   Genes: ttdT [b3063]
   Rhea 29259, 29260; MetaNetX MNXR104723

41. Succintate transport via proton symport (3 H) (periplasm)
   3 H+ [periplasm] + Succinate [periplasm] => 3 H+ [cytosol] + Succinate [cytosol]
   Genes: dcuB [b4123] or dcuA [b4138]
   MetaNetX MNXR104621

42. Citrate transport via succinate antiport (periplasm)
   Citrate [periplasm] + Succinate [cytosol] => Citrate [cytosol] + Succinate [periplasm]
   Genes: citT [b0612]
   Rhea 28837, 28836; MetaNetX MNXR96752

43. Citrate transport out via proton antiport (periplasm)
   Citrate [cytosol] + H+ [periplasm] => Citrate [periplasm] + H+ [cytosol]
   MetaNetX MNXR96747

44. Succinate:malate antiporter (periplasm)
   L-Malate [periplasm] + Succinate [cytosol] <=> L-Malate [cytosol] + Succinate [periplasm]
   Genes: dcuA [b4138] or dcuB [b4123] or dcuC [b0621]
   Rhea 29329, 29327; MetaNetX MNXR97456

45. L-malate transport out via proton antiport (periplasm)
   H+ [periplasm] + L-Malate [cytosol] => H+ [cytosol] + L-Malate [periplasm]
   MetaNetX MNXR101373

46. Malate transport via proton symport (2 H) (periplasm)
   2 H+ [periplasm] + L-Malate [periplasm] => 2 H+ [cytosol] + L-Malate [cytosol]
   Genes: dctA [b3528]
   Rhea 29341, 29340; MetaNetX MNXR101370

47. Malate transport via proton symport (3 H) (periplasm)
   3 H+ [periplasm] + L-Malate [periplasm] => 3 H+ [cytosol] + L-Malate [cytosol]
   Genes: dcuB [b4123] or dcuA [b4138]
   MetaNetX MNXR101371

48. Succinate:D-tartrate antiporter (periplasm)
   Succinate [cytosol] + D-tartrate [periplasm] <=> Succinate [periplasm] + D-tartrate [cytosol]
   Genes: dcuB [b4123]
   Rhea 34763, 34764; MetaNetX MNXR104642

49. Succinate transport via diffusion in (periplasm)
   Succinate [periplasm] <=> Succinate [cytosol]
   Genes: dauA [b1206]

50. L-aspartate transport in via proton symport (periplasm)
   L-Aspartate [periplasm] + H+ [periplasm] => L-Aspartate [cytosol] + H+ [cytosol]
   Genes: gltP [b4077]
   MetaNetX MNXR96106

51. Guanine transport via diffusion (periplasm)
   Guanine [periplasm] <=> Guanine [cytosol]
   Genes: ghxQ [b4464] or ghxP [b4064]
   MetaNetX MNXR100465

52. Aspartate transport via proton symport (2 H) (periplasm)
   L-Aspartate [periplasm] + 2 H+ [periplasm] => L-Aspartate [cytosol] + 2 H+ [cytosol]
   Genes: dctA [b3528]
   Rhea 29288, 29289; MetaNetX MNXR96104

53. Hypoxanthine transport (periplasm)
   Hypoxanthine [periplasm] <=> Hypoxanthine [cytosol]
   Genes: ghxP [b4064] or ghxQ [b4464]
   MetaNetX MNXR100749

54. Nicotinic acid uptake (periplasm)
   Nicotinate [periplasm] => Nicotinate [cytosol]
   MetaNetX MNXR101808

55. L-asparate transport via proton symport (3 H) (periplasm)
   L-Aspartate [periplasm] + 3 H+ [periplasm] => L-Aspartate [cytosol] + 3 H+ [cytosol]
   Genes: dcuA [b4138] or dcuB [b4123]
   MetaNetX MNXR96105

56. Carnitine/butyrobetaine antiporter (periplasm)
   L-Carnitine [periplasm] + Gamma-butyrobetaine [cytosol] => L-Carnitine [cytosol] + Gamma-butyrobetaine [periplasm]
   Genes: caiT [b0040]
   Rhea 29427, 29430; MetaNetX MNXR96908

57. L-carnitine outward transport (H+ antiport)
   L-Carnitine [periplasm] + H+ [periplasm] <=> L-Carnitine [cytosol] + H+ [cytosol]
   Genes: proP [b4111]
   MetaNetX MNXR96907

58. Deoxyguanosine transport in via proton symport (periplasm)
   Deoxyguanosine [periplasm] + H+ [periplasm] => Deoxyguanosine [cytosol] + H+ [cytosol]
   Genes: nupG [b2964]
   MetaNetX MNXR97325

59. Deoxyinosine transport in via proton symport (periplasm)
   Deoxyinosine [periplasm] + H+ [periplasm] => Deoxyinosine [cytosol] + H+ [cytosol]
   Genes: nupG [b2964]
   Rhea 29971, 29972; MetaNetX MNXR97465

60. Deoxyuridine transport in via proton symport (periplasm)
   Deoxyuridine [periplasm] + H+ [periplasm] => Deoxyuridine [cytosol] + H+ [cytosol]
   Genes: nupC [b2393] or nupG [b2964]
   Rhea 29970, 29969; MetaNetX MNXR97820

61. D-fructose transport via PEP:Pyr PTS (periplasm)
   D-Fructose [periplasm] + Phosphoenolpyruvate [cytosol] => D-Fructose 1-phosphate [cytosol] + Pyruvate [cytosol]
   Genes: ptsH [b2415] and fruA [b2167] and fruB [b2169] and ptsI [b2416]
   MetaNetX MNXR99661

62. L-fucose transport via proton symport (periplasm)
   L-Fucose [periplasm] + H+ [periplasm] <=> L-Fucose [cytosol] + H+ [cytosol]
   Genes: fucP [b2801]
   MetaNetX MNXR99703

63. D-galactarte transport via proton symport, reversible (periplasm)
   D-Galactarate [periplasm] + H+ [periplasm] <=> D-Galactarate [cytosol] + H+ [cytosol]
   Genes: gudP [b2789] or garP [b3127]
   MetaNetX MNXR99962

64. D-galactose transport in via proton symport (periplasm)
   D-Galactose [periplasm] + H+ [periplasm] => D-Galactose [cytosol] + H+ [cytosol]
   Genes: galP [b2943]
   Rhea 29019, 29022; MetaNetX MNXR100026

65. Fumarate transport via proton symport (2 H) (periplasm)
   Fumarate [periplasm] + 2 H+ [periplasm] => Fumarate [cytosol] + 2 H+ [cytosol]
   Genes: dctA [b3528]
   Rhea 29332, 29334; MetaNetX MNXR99711

66. Fumarate transport via proton symport (3 H) (periplasm)
   Fumarate [periplasm] + 3 H+ [periplasm] => Fumarate [cytosol] + 3 H+ [cytosol]
   Genes: dcuA [b4138] or dcuB [b4123] or dcuC [b0621]
   MetaNetX MNXR99712

67. Cytosine transport in via proton symport (periplasm)
   Cytosine [periplasm] + H+ [periplasm] => Cytosine [cytosol] + H+ [cytosol]
   Genes: codB [b0336]
   Rhea 29937, 29935; MetaNetX MNXR96929

68. Cyanate transport via proton symport (periplasm)
   Cyanate [periplasm] + H+ [periplasm] => Cyanate [cytosol] + H+ [cytosol]
   Genes: cynX [b0341]
   Rhea 29233, 29232; MetaNetX MNXR96962

69. D-sorbitol transport via PEP:Pyr PTS (periplasm)
   Phosphoenolpyruvate [cytosol] + D-Sorbitol [periplasm] => Pyruvate [cytosol] + D-Sorbitol 6-phosphate [cytosol]
   Genes: ptsI [b2416] and srlB [b2704] and srlE [b2703] and srlA [b2702] and ptsH [b2415]
   MetaNetX MNXR104290

70. Cytidine transport in via proton symport (periplasm)
   Cytidine [periplasm] + H+ [periplasm] => Cytidine [cytosol] + H+ [cytosol]
   Genes: nupC [b2393] or nupG [b2964]
   Rhea 29986, 29984; MetaNetX MNXR97044

71. Cytidine transport in via proton symport (periplasm)
   Cytidine [periplasm] + H+ [periplasm] <=> Cytidine [cytosol] + H+ [cytosol]
   Genes: xapB [b2406]
   Rhea 29986, 29984; MetaNetX MNXR97044

72. Deoxyadenosine transport in via proton symport (periplasm)
   Deoxyadenosine [periplasm] + H+ [periplasm] => Deoxyadenosine [cytosol] + H+ [cytosol]
   Genes: nupC [b2393] or nupG [b2964]
   Rhea 29982, 29979; MetaNetX MNXR97080

73. Deoxycytidine transport in via proton symport (periplasm)
   Deoxycytidine [periplasm] + H+ [periplasm] => Deoxycytidine [cytosol] + H+ [cytosol]
   Genes: nupC [b2393] or nupG [b2964]
   Rhea 29975, 29976; MetaNetX MNXR97209

74. Acetaldehyde reversible transport (periplasm)
   Acetaldehyde [periplasm] <=> Acetaldehyde [cytosol]
   Genes: none (spontaneous)
   MetaNetX MNXR95212

75. 2-dehydro-3-deoxy-D-gluconate transport via proton symport, reversible (periplasm)
   2-Dehydro-3-deoxy-D-gluconate [periplasm] + H+ [periplasm] <=> 2-Dehydro-3-deoxy-D-gluconate [cytosol] + H+ [cytosol]
   Genes: kdgT [b3909]
   Rhea 29945, 29943; MetaNetX MNXR138207

76. Butanesulfonate transport via ABC system (periplasm)
   ATP [cytosol] + Butanesulfonate [periplasm] + H2O [cytosol] => ADP [cytosol] + Butanesulfonate [cytosol] + H+ [cytosol] + Phosphate [cytosol]
   Genes: (ssuC [b0934] and ssuB [b0933] and ssuA [b0936]) or (tauB [b0366] and tauA [b0365] and tauC [b0367])
   MetaNetX MNXR96350

77. Ethanesulfonate transport via ABC system (periplasm)
   ATP [cytosol] + Ethanesulfonate [periplasm] + H2O [cytosol] => ADP [cytosol] + Ethanesulfonate [cytosol] + H+ [cytosol] + Phosphate [cytosol]
   Genes: ssuC [b0934] and ssuB [b0933] and ssuA [b0936]
   MetaNetX MNXR97977

78. Butyrate transport via proton symport, reversible (periplasm)
   Butyrate (n-C4:0) [periplasm] + H+ [periplasm] <=> Butyrate (n-C4:0) [cytosol] + H+ [cytosol]
   Genes: atoE [b2223]
   MetaNetX MNXR96353

79. Enterochelin transport (secretion)
   Enterochelin [cytosol] + H+ [periplasm] => Enterochelin [periplasm] + H+ [cytosol]
   Genes: entS [b0591]
   Rhea 29435, 29438; MetaNetX MNXR99550

80. Putrescine transport in via proton symport
   H+ [periplasm] + Putrescine [periplasm] => H+ [cytosol] + Putrescine [cytosol]
   Genes: potE [b0692] or puuP [b1296] or plaP [b2014]
   Rhea 28891, 28892; MetaNetX MNXR103340

81. Putrescine/ornithine antiporter (periplasm)
   Ornithine [cytosol] + Putrescine [periplasm] <=> Ornithine [periplasm] + Putrescine [cytosol]
   Genes: potE [b0692]
   Rhea 28828, 28830; MetaNetX MNXR103336

82. Ornithine transport via ABC system (periplasm), EC 3.6.3.21
   ATP [cytosol] + H2O [cytosol] + Ornithine [periplasm] => ADP [cytosol] + H+ [cytosol] + Ornithine [cytosol] + Phosphate [cytosol]
   Genes: hisM [b2307] and hisQ [b2308] and hisP [b2306] and argT [b2310]
   Rhea 29883, 29885; MetaNetX MNXR102222

83. Arginine/ornithine antiporter (periplasm)
   L-Arginine [periplasm] + Ornithine [cytosol] <=> L-Arginine [cytosol] + Ornithine [periplasm]
   Genes: ydgI [b1605]
   Rhea 34994, 34993; MetaNetX MNXR95946

84. Arginine/agmatine antiport (periplasm)
   Agmatine [cytosol] + L-Arginine [periplasm] <=> Agmatine [periplasm] + L-Arginine [cytosol]
   Genes: adiC [b4115]
   Rhea 29654, 29653; MetaNetX MNXR95938

85. L-arginine transport out via proton antiport (cytoplasm to periplasm)
   L-Arginine [cytosol] + H+ [periplasm] => L-Arginine [periplasm] + H+ [cytosol]
   Genes: argO [b2923]
   MetaNetX MNXR95954

86. L-arginine transport via ABC system (periplasm), EC 3.6.3.21
   L-Arginine [periplasm] + ATP [cytosol] + H2O [cytosol] => ADP [cytosol] + L-Arginine [cytosol] + H+ [cytosol] + Phosphate [cytosol]
   Genes: (hisQ [b2308] and hisP [b2306] and argT [b2310] and hisM [b2307]) or (artP [b0864] and artJ [b0860] and artI [b0863] and artQ [b0862] and artM [b0861])
   Rhea 29880, 29882; MetaNetX MNXR95952

87. Sulfoacetate transport via ABC system (periplasm)
   ATP [cytosol] + H2O [cytosol] + Sulfoacetate [periplasm] => ADP [cytosol] + H+ [cytosol] + Phosphate [cytosol] + Sulfoacetate [cytosol]
   Genes: ssuC [b0934] and ssuB [b0933] and ssuA [b0936]
   MetaNetX MNXR104645

88. Protoheme transport via ABC system (periplasm), EC 3.6.3.41
   ATP [cytosol] + H2O [cytosol] + Protoheme [cytosol] => ADP [cytosol] + H+ [cytosol] + Protoheme [periplasm] + Phosphate [cytosol]
   Genes: ccmD [b2198] and ccmC [b2199] and ccmE [b2197] and ccmB [b2200] and ccmA [b2201]
   Rhea 19261, 19262; MetaNetX MNXR102624

89. L-methionine S-oxide transport via ABC system (periplasm)
   ATP [cytosol] + H2O [cytosol] + L-Methionine Sulfoxide [periplasm] => ADP [cytosol] + H+ [cytosol] + L-Methionine Sulfoxide [cytosol] + Phosphate [cytosol]
   MetaNetX MNXR101482

90. Cronobetaine outward transport (H+ antiport)
   Crotonobetaine [periplasm] + H+ [periplasm] <=> Crotonobetaine [cytosol] + H+ [cytosol]
   Genes: proP [b4111]
   MetaNetX MNXR96939

91. Phenylacetaldehyde reversible transport via proton symport (periplasm)
   H+ [periplasm] + Phenylacetaldehyde [periplasm] <=> H+ [cytosol] + Phenylacetaldehyde [cytosol]
   MetaNetX MNXR102313

92. Lipoate transport via proton symport (periplasm)
   H+ [periplasm] + Lipoate [periplasm] => H+ [cytosol] + Lipoate [cytosol]
   MetaNetX MNXR101091

93. Isethionate transport via ABC system (periplasm)
   ATP [cytosol] + H2O [cytosol] + Isethionic acid [periplasm] => ADP [cytosol] + H+ [cytosol] + Isethionic acid [cytosol] + Phosphate [cytosol]
   Genes: (tauA [b0365] and tauB [b0366] and tauC [b0367]) or (ssuB [b0933] and ssuC [b0934] and ssuA [b0936])
   MetaNetX MNXR100880

94. Na+/myo-inositol symporter (periplasm)
   Myo-Inositol [periplasm] + Sodium [periplasm] => Myo-Inositol [cytosol] + Sodium [cytosol]
   Genes: yidK [b3679]
   MetaNetX MNXR100840

95. L-methionine R-oxide transport via ABC system (periplasm)
   ATP [cytosol] + H2O [cytosol] + L-methionine-R-sulfoxide [periplasm] => ADP [cytosol] + H+ [cytosol] + L-methionine-R-sulfoxide [cytosol] + Phosphate [cytosol]
   MetaNetX MNXR138592

96. Methanesulfonate transport via ABC system (periplasm)
   ATP [cytosol] + H2O [cytosol] + Methanesulfonate [periplasm] => ADP [cytosol] + H+ [cytosol] + Methanesulfonate [cytosol] + Phosphate [cytosol]
   Genes: ssuB [b0933] and ssuA [b0936] and ssuC [b0934]
   MetaNetX MNXR101741

97. Formaldehyde transport via diffusion (periplasm)
   Formaldehyde [periplasm] <=> Formaldehyde [cytosol]
   Genes: none (spontaneous)
   MetaNetX MNXR99238

98. Shikimate transport in via proton symport (periplasm)
   H+ [periplasm] + Shikimate [periplasm] => H+ [cytosol] + Shikimate [cytosol]
   Genes: shiA [b1981]
   Rhea 28973, 28972; MetaNetX MNXR104393

99. L-lactate reversible transport via proton symport (periplasm)
   H+ [periplasm] + L-Lactate [periplasm] <=> H+ [cytosol] + L-Lactate [cytosol]
   Genes: lldP [b3603] or glcA [b2975]
   Rhea 29418, 29415; MetaNetX MNXR101277

100. Maltose transport via ABC system (periplasm), EC 3.6.3.19
   ATP [cytosol] + H2O [cytosol] + Maltose [periplasm] => ADP [cytosol] + H+ [cytosol] + Maltose [cytosol] + Phosphate [cytosol]
   Genes: malF [b4033] and malK [b4035] and malG [b4032] and malE [b4034]
   Rhea 22134, 22135; MetaNetX MNXR101362

101. Maltohexaose transport via ABC system (periplasm)
   ATP [cytosol] + H2O [cytosol] + Maltohexaose [periplasm] => ADP [cytosol] + H+ [cytosol] + Maltohexaose [cytosol] + Phosphate [cytosol]
   Genes: malE [b4034] and malG [b4032] and malF [b4033] and malK [b4035]
   MetaNetX MNXR101353

102. Maltopentaose transport via ABC system (periplasm)
   ATP [cytosol] + H2O [cytosol] + Maltopentaose [periplasm] => ADP [cytosol] + H+ [cytosol] + Maltopentaose [cytosol] + Phosphate [cytosol]
   Genes: malK [b4035] and malG [b4032] and malF [b4033] and malE [b4034]
   MetaNetX MNXR101355

103. Maltotriose transport via ABC system (periplasm), EC 3.6.3
   ATP [cytosol] + H2O [cytosol] + Maltotriose [periplasm] => ADP [cytosol] + H+ [cytosol] + Maltotriose [cytosol] + Phosphate [cytosol]
   Genes: malE [b4034] and malK [b4035] and malF [b4033] and malG [b4032]
   MetaNetX MNXR101358

104. Maltotetraose transport via ABC system (periplasm), EC 3.6.3
   ATP [cytosol] + H2O [cytosol] + Maltotetraose [periplasm] => ADP [cytosol] + H+ [cytosol] + Maltotetraose [cytosol] + Phosphate [cytosol]
   Genes: malF [b4033] and malG [b4032] and malE [b4034] and malK [b4035]
   MetaNetX MNXR101360

105. Mannose-6-phosphate transport via phosphate antiport (periplasm)
   D-Mannose 6-phosphate [periplasm] + 2 Phosphate [cytosol] => D-Mannose 6-phosphate [cytosol] + 2 Phosphate [periplasm]
   Genes: uhpT [b3666]
   MetaNetX MNXR101384

106. Coprogen transport via ABC system (periplasm)
   ATP [cytosol] + Coprogen [periplasm] + H2O [cytosol] => ADP [cytosol] + Coprogen [cytosol] + H+ [cytosol] + Phosphate [cytosol]
   Genes: fhuC [b0151] and fhuB [b0153] and fhuD [b0152]
   MetaNetX MNXR96873

107. 2-O-alpha-mannosyl-D-glycerate transport via PEP:Pyr PTS (periplasm)
   2(alpha-D-Mannosyl)-D-glycerate [periplasm] + Phosphoenolpyruvate [cytosol] => 2(alpha-D-Mannosyl-6-phosphate)-D-glycerate [cytosol] + Pyruvate [cytosol]
   Genes: ptsH [b2415] and mngA [b0731] and ptsI [b2416]
   MetaNetX MNXR101394

108. Cobinamide transport via ABC system (uptake, periplasm), EC 3.6.3.33
   ATP [cytosol] + Cobinamide [periplasm] + H2O [cytosol] => ADP [cytosol] + Cobinamide [cytosol] + H+ [cytosol] + Phosphate [cytosol]
   Genes: btuC [b1711] and btuF [b0158] and btuD [b1709]
   MetaNetX MNXR96467

109. L-rhamnose transport via proton symport (periplasm)
   H+ [periplasm] + L-Rhamnose [periplasm] => H+ [cytosol] + L-Rhamnose [cytosol]
   Genes: rhaT [b3907]
   Rhea 29949, 29950; MetaNetX MNXR104041

110. Mannitol transport via PEP:Pyr PTS (periplasm)
   D-Mannitol [periplasm] + Phosphoenolpyruvate [cytosol] => D-Mannitol 1-phosphate [cytosol] + Pyruvate [cytosol]
   Genes: (ptsH [b2415] and mtlA [b3599] and ptsI [b2416]) or (ptsH [b2415] and cmtB [b2934] and cmtA [b2933] and ptsI [b2416]) or (ptsH [b2415] and srlB [b2704] and srlA [b2702] and srlE [b2703] and ptsI [b2416])
   MetaNetX MNXR101677

111. NMN permease (periplasm)
   NMN [periplasm] => NMN [cytosol]
   Genes: pnuC [b0751]
   Rhea 28485, 28483; MetaNetX MNXR101972

112. Pantothenate sodium symporter (periplasm)
   Sodium [periplasm] + (R)-Pantothenate [periplasm] => Sodium [cytosol] + (R)-Pantothenate [cytosol]
   Genes: panF [b3258]
   Rhea 29927, 29930; MetaNetX MNXR103054

113. D-methionine transport via ABC system (periplasm)
   ATP [cytosol] + H2O [cytosol] + D-Methionine [periplasm] => ADP [cytosol] + H+ [cytosol] + D-Methionine [cytosol] + Phosphate [cytosol]
   Genes: metI [b0198] and metN [b0199] and metQ [b0197]
   Rhea 29770, 29767; MetaNetX MNXR101472

114. L-idonate transport via proton symport, reversible (periplasm), EC 3.6.3
   H+ [periplasm] + L-Idonate [periplasm] <=> H+ [cytosol] + L-Idonate [cytosol]
   Genes: idnT [b4265]
   Rhea 29572, 29573; MetaNetX MNXR100803

115. L-proline transport via ABC system (periplasm)
   ATP [cytosol] + H2O [cytosol] + L-Proline [periplasm] => ADP [cytosol] + H+ [cytosol] + Phosphate [cytosol] + L-Proline [cytosol]
   Genes: proV [b2677] and proW [b2678] and proX [b2679]
   Rhea 29816, 29817; MetaNetX MNXR103210

116. L-proline reversible transport via proton symport (periplasm)
   H+ [periplasm] + L-Proline [periplasm] <=> H+ [cytosol] + L-Proline [cytosol]
   Genes: proP [b4111] or proY [b0402]
   Rhea 28963, 28964; MetaNetX MNXR103211

117. Na+/Proline-L symporter (periplasm)
   Sodium [periplasm] + L-Proline [periplasm] => Sodium [cytosol] + L-Proline [cytosol]
   Genes: putP [b1015]
   Rhea 28968, 28969; MetaNetX MNXR103197

118. Putrescine transport via ABC system (periplasm), EC 3.6.3.31
   ATP [cytosol] + H2O [cytosol] + Putrescine [periplasm] => ADP [cytosol] + H+ [cytosol] + Phosphate [cytosol] + Putrescine [cytosol]
   Genes: (potF [b0854] and potG [b0855] and potI [b0857] and potH [b0856]) or (ydcS [b1440] and ydcU [b1442] and ydcT [b1441] and ydcV [b1443]) or (potB [b1125] and potA [b1126] and potC [b1124] and potD [b1123])
   Rhea 29998, 29996; MetaNetX MNXR103338

119. L-Lyxose transport via proton symport (periplasm)
   H+ [periplasm] + L-Lyxose [periplasm] => H+ [cytosol] + L-Lyxose [cytosol]
   Genes: rhaT [b3907]
   MetaNetX MNXR101271

120. Adenosylcobalamin transport via ABC system (periplasm)
   Adenosylcobalamin [periplasm] + ATP [cytosol] + H2O [cytosol] => Adenosylcobalamin [cytosol] + ADP [cytosol] + H+ [cytosol] + Phosphate [cytosol]
   Genes: btuD [b1709] and btuF [b0158] and btuC [b1711]
   MetaNetX MNXR95471

121. L-carnitine transport via ABC system (periplasm)
   ATP [cytosol] + L-Carnitine [periplasm] + H2O [cytosol] => ADP [cytosol] + L-Carnitine [cytosol] + H+ [cytosol] + Phosphate [cytosol]
   Genes: proX [b2679] and proV [b2677] and proW [b2678]
   Rhea 38719, 38722; MetaNetX MNXR96905

122. Crotonobetaine transport via ABC system (periplasm)
   ATP [cytosol] + Crotonobetaine [periplasm] + H2O [cytosol] => ADP [cytosol] + Crotonobetaine [cytosol] + H+ [cytosol] + Phosphate [cytosol]
   Genes: proW [b2678] and proV [b2677] and proX [b2679]
   MetaNetX MNXR96938

123. D-fructuronate transport via proton symport, reversible (periplasm)
   D-Fructuronate [periplasm] + H+ [periplasm] <=> D-Fructuronate [cytosol] + H+ [cytosol]
   Genes: gntP [b4321]
   Rhea 28871, 28873; MetaNetX MNXR99658

124. D-ribose transport via ABC system (periplasm), EC 3.6.3.17
   ATP [cytosol] + H2O [cytosol] + D-Ribose [periplasm] => ADP [cytosol] + H+ [cytosol] + Phosphate [cytosol] + D-Ribose [cytosol]
   Genes: (ytfT [b4230] and ytfQ [b4227] and ytfR [b4485] and yjfF [b4231]) or (rbsC [b3750] and rbsB [b3751] and rbsA [b3749] and rbsD [b3748]) or (alsB [b4088] and alsC [b4086] and alsA [b4087])
   Rhea 29904, 29905; MetaNetX MNXR104034

125. D-glycerate transport via proton symport, reversible (periplasm)
   (R)-Glycerate [periplasm] + H+ [periplasm] <=> (R)-Glycerate [cytosol] + H+ [cytosol]
   Genes: garP [b3127] or gudP [b2789]
   MetaNetX MNXR100322

126. Glycerol-3-phosphate : phosphate antiporter (periplasm)
   Glycerol 3-phosphate [periplasm] + Phosphate [cytosol] => Glycerol 3-phosphate [cytosol] + Phosphate [periplasm]
   Genes: glpT [b2240]
   Rhea 29016, 29015; MetaNetX MNXR100321

Subsystem: Transport, Inner Membrane